Pathway: glycolysis
Organism: Streptococcus intermedius

Class: Carbohydrate degradation

Sub-pathway: pyruvate from D-glyceraldehyde 3-phosphate
Step 4 of 5: Enolase, gene eno, UniProt Q9XDS7, EC 4.2.1.11
  (2R)-2-phosphoglycerate = phosphoenolpyruvate + H2O [RHEA:10164]
  Cofactors: Mg(2+)
  Location: Cytoplasm. Secreted. Cell surface
  Function: Catalyzes the reversible conversion of 2-phosphoglycerate (2-PG) into phosphoenolpyruvate (PEP). It is essential for the degradation of carbohydrates via glycolysis.
  Evidence for the pathway: by sequence model
